6-(L-cystein-S-yl)-6-deoxy-5'-guanylate lyase
KEGG ortholog K29281
Symbol: ycfC
EC: 4.4.1.46
